# RTCB
Organism: Homo sapiens

Complexes listed under this subunit:
PYROXD1, RTCB [PDB; PDB:8orj]
RTCB x2 [PDB; PDB:8btt, PDB:7p3b]
A8K0B5 x4, RTCB x4 [PDB; PDB:8odo, PDB:8odp]